Swimming behavior enabled by arhgef10 Drer
Organism: Danio rerio
Type: Gene Ontology causal activity model
Gene products: arhgef10

Activities:
1. activity of arhgef10 [mutant phenotype: PMID 35078560]
   is causally upstream of or within swimming behavior [mutant phenotype: PMID 35078560]